# phycoerythrin-associated linker protein
KEGG ortholog K05379
Symbol: cpeD, mpeD

## Pathways
  Photosynthesis - antenna proteins (map00196)
  Metabolic pathways (map01100)

## Functional classification
  KEGG Orthology (KO) > Brite Hierarchies > Protein families: metabolism > Photosynthesis proteins
  Photosynthesis proteins > Antenna proteins > Phycobilisome - Cyanobacteria, Red alga [OT] > Phycoerythrin (PE)
